4-methylhistamine
Homo sapiens, Comparative Toxicogenomics Database, MeSH C025566

4-methylhistamine results in decreased expression of protein:
- CCL2 (PMID 17507084)

4-methylhistamine affects the expression of protein:
- IFNG (PMID 17346280)

Interactions in context:
- [4-methylhistamine binds to and results in increased activity of HRH2 protein] which affects the expression of CD14 protein (PMID 14499251)
- 4-methylhistamine inhibits the reaction [Lipopolysaccharides results in increased expression of CD80 protein] (PMID 12538815)
- 4-methylhistamine binds to and results in increased activity of HRH2 protein (PMID 14499251)
- 1-((5-chloro-1H-indol-2-yl)carbonyl)-4-methylpiperazine inhibits the reaction [[4-methylhistamine binds to and results in increased activity of HRH4 protein] which results in increased abundance of Calcium] (PMID 17507084)
- 4-methylhistamine binds to and results in increased activity of HRH4 protein (PMID 17507084)
- [4-methylhistamine binds to and results in increased activity of HRH4 protein] which results in increased abundance of Calcium (PMID 17507084)
- 4-methylhistamine inhibits the reaction [IL18 protein results in increased expression of ICAM1 protein] (PMID 11752121, 12364868)
- 4-methylhistamine inhibits the reaction [Lipopolysaccharides results in increased expression of ICAM1 protein] (PMID 12538815)
- 4-methylhistamine inhibits the reaction [IL18 protein results in increased expression of IFNG protein] (PMID 11752121, 12364868)
- 4-methylhistamine inhibits the reaction [IL18 protein results in decreased expression of IL10 protein] (PMID 11752121)
- 4-methylhistamine inhibits the reaction [IL18 protein results in increased expression of [IL12A protein binds to IL12B protein]] (PMID 11752121, 12364868)
- 4-methylhistamine inhibits the reaction [IL18 protein results in increased expression of TNF protein] (PMID 11752121)
- 4-methylhistamine inhibits the reaction [Lipopolysaccharides results in increased expression of TNF protein] (PMID 12538815)

Effects on cell and tissue processes:
- [Tretinoin co-treated with 4-methylhistamine] results in increased cell death, in HL-60 Cells (PMID 27368152)
- benzoylcarbonyl-aspartyl-glutamyl-valyl-aspartyl-fluoromethyl ketone inhibits the reaction [[Tretinoin co-treated with 4-methylhistamine] results in decreased cell population proliferation], in HL-60 Cells (PMID 27368152)
- thioperamide inhibits the reaction [[Tretinoin co-treated with 4-methylhistamine] results in decreased cell population proliferation], in HL-60 Cells (PMID 27368152)
- [Tretinoin co-treated with 4-methylhistamine] results in decreased cell population proliferation, in HL-60 Cells (PMID 27368152)
